2019-nCoV Vaccine mRNA-1273
Homo sapiens, Comparative Toxicogenomics Database, MeSH D000090983

Effects on cell and tissue processes:
- 2019-nCoV Vaccine mRNA-1273 results in increased CD4-positive, alpha-beta T cell differentiation involved in immune response, in CD4-Positive T-Lymphocytes (PMID 34009959)
- 2019-nCoV Vaccine mRNA-1273 results in increased CD8-positive, alpha-beta T cell differentiation involved in immune response, in CD8-Positive T-Lymphocytes (PMID 34009959)
- 2019-nCoV Vaccine mRNA-1273 results in increased positive regulation of type II interferon production, in T-Lymphocytes (PMID 34009959)
